MNXR123255: reaction in the MetaNetX namespace

Reaction: methyl-1,4-benzoquinol + 2 NADP(+) = 2-methyl-1,4-benzoquinone + 2 H(+) + 2 NADPH
Mass and charge balanced.
EC numbers: 1.6.5

The same reaction in each source database:
- MetaCyc RXN0-5387: 2-methyl-1,4-benzoquinone + 2 NADPH + 2 H+ => methyl-1,4-benzoquinol + 2 NADP+
- ModelSEED rxn41474: 2 NADPH + 2 H+ + methyl-1,4-benzoquinone = 2 NADP + methyl-1,4-benzoquinol
